Pathway: L-valine biosynthesis
Organism: Escherichia coli O1:K1 / APEC

Class: Amino-acid biosynthesis

Sub-pathway: L-valine from pyruvate
Step 2 of 4: Ketol-acid reductoisomerase (NADP(+)), gene ilvC (Ecok1_37420), UniProt A1AHU6, EC 1.1.1.86
  (2R)-2,3-dihydroxy-3-methylbutanoate + NADP(+) = (2S)-2-acetolactate + NADPH + H(+) [RHEA:22068]
  (2R,3R)-2,3-dihydroxy-3-methylpentanoate + NADP(+) = (S)-2-ethyl-2-hydroxy-3-oxobutanoate + NADPH + H(+) [RHEA:13493]
  Cofactors: Mg(2+)
  Function: Involved in the biosynthesis of branched-chain amino acids (BCAA). Catalyzes an alkyl-migration followed by a ketol-acid reduction of (S)-2-acetolactate (S2AL) to yield (R)-2,3-dihydroxy-isovalerate. In the isomerase reaction, S2AL is rearranged via a Mg-dependent methyl migration to produce 3-hydroxy-3-methyl-2-ketobutyrate (HMKB). In the reductase reaction, this 2-ketoacid undergoes a metal-dependent reduction by NADPH to yield (R)-2,3-dihydroxy-isovalerate.
  Evidence for the pathway: by sequence model
Step 3 of 4: Dihydroxy-acid dehydratase, gene ilvD (Ecok1_37390), UniProt A1AHU3, EC 4.2.1.9
  (2R)-2,3-dihydroxy-3-methylbutanoate => 3-methyl-2-oxobutanoate + H2O [RHEA:24809]
  (2R,3R)-2,3-dihydroxy-3-methylpentanoate => (S)-3-methyl-2-oxopentanoate + H2O [RHEA:27694]
  Cofactors: [2Fe-2S] cluster, Mg(2+)
  Function: Functions in the biosynthesis of branched-chain amino acids. Catalyzes the dehydration of (2R,3R)-2,3-dihydroxy-3-methylpentanoate (2,3-dihydroxy-3-methylvalerate) into 2-oxo-3-methylpentanoate (2-oxo-3-methylvalerate) and of (2R)-2,3-dihydroxy-3-methylbutanoate (2,3-dihydroxyisovalerate) into 2-oxo-3-methylbutanoate (2-oxoisovalerate), the penultimate precursor to L-isoleucine and L-valine, respectively.
  Evidence for the pathway: by sequence model
